two-component system, LuxR family, sensor histidine kinase DctS
KEGG ortholog K11711
Symbol: dctS
EC: 2.7.13.3

## Pathways
- Two-component system (map02020)

## Functional classification
- KEGG Orthology (KO) > Brite Hierarchies > Protein families: metabolism > Protein kinases
- KEGG Orthology (KO) > Brite Hierarchies > Protein families: signaling and cellular processes > Two-component system
- Enzymes > 2. Transferases > 2.7  Transferring phosphorus-containing groups > 2.7.13  Protein-histidine kinases > 2.7.13.3  histidine kinase
- Protein kinases > Histidine kinases > LuxR family [OT]
- Two-component system > LuxR family > DctS-DctR (C4-dicarboxylate transport)

## Cross-references
- GO: 0000155

## References
- Hamblin MJ et al. Sequence analysis and interposon mutagenesis of a sensor-kinase (DctS) and response-regulator (DctR) controlling synthesis of the high-affinity C4-dicarboxylate transport system in Rhodobacter capsulatus. Mol Gen Genet 237:215-24 (1993) PMID:8455557 [Rhodobacter]
